Canonical and Non-Canonical Wnt Signaling in Immune Cells
Canonical and Non-Canonical Wnt Signaling in Immune Cells. Wook-Jin Chae, et al. Trends Immunol. ;39(10):830-847. PMC7367500, F1

The elimination of cellular β-catenin depletes its pool to translocate to the nucleus; thus, Wnt target gene expression is repressed (Wnt-OFF). Upon Wnt ligand binding to Frz and LRP5/6, the activation of the adaptor protein disheveled (Dvl) and recruitment of Axin complex to the LRP coreceptor are initiated. The decreased proteasomal degradation of phosphorylated β-catenin leads to the accumulation and nuclear translocation of β-catenin, subsequently forming molecular complexes with TCF-1/LEF-1. This interaction eliminates transcriptional repressors (e.g., Groucho), initiating the expression of Wnt target genes (Wnt-ON). Wnt signaling is enhanced by R-spondin binding to its receptor LGR-5 and RNF43. (B) In the Wnt/Ca2+pathway, Wnt ligands induce the release of intracellular calcium. The Wnt/Ca2+pathway involves activation of phospholipase C (PLC) and turnover of phospholipid membranes in the endoplasmic reticulum (ER), and the release of intracellular Ca2+. The increased Ca2+ levels result in the activation of Ca2+-dependent signaling molecules such as protein kinase C (PKC), Ca2+/calmodulin-dependent protein kinase (CamKII), and the calcineurin-dependent transcriptional nuclear factor of activated T cells (NFAT). In the planar cell polarity (PCP) pathway, Wnt ligands stimulate activation of the small GTPases Rho and Rac, leading to cytoskeletal rearrangements and cell motility. Ca2+–NFAT signaling plays crucial roles in lymphocyte activation. Signaling crosstalk between the Wnt/Ca2+pathway and the canonical Wnt pathway to regulate NFAT translocation via GSK-3β has been proposed.

Text mining of the figure suggests these Homo sapiens genes: CDH1, LRP6, LRP5, RNF43, ZNRF3, LGR4, LGR5, CTNNB1, APC, RYK, CDC42, RAC1, RHOA
